Pathway figure: Platelet-Derived Growth Factor Receptor Beta and JAK2/STAT3 Pathway
Paper: A Carbon 21 Steroidal Glycoside with Pregnane Skeleton from Cynanchum atratum Bunge Promotes Megakaryocytic and Erythroid Differentiation in Erythroleukemia HEL Cells through Regulating Platelet-Derived Growth Factor Receptor Beta and JAK2/STAT3 Pathway. Jue Yang, et al. Pharmaceuticals (Basel). 2024 May;17(5). PMC11125340, F7
Text mining of the figure suggests these Homo sapiens genes: STAT3, JAK2, RHO, PDGFRB, GATA1, CDK2, CDK1, CCNB1, CCND1, CCNE1, RUNX1

Caption: BW18 promotes megakaryocytic and erythroid differentiation in erythroleukemia HEL cells by regulating PDGFRB and JAK2/STAT3 pathway
